hydroquinone
Mus musculus, Comparative Toxicogenomics Database, MeSH C031927

Hydroquinone results in increased expression of protein:
- Bax, Casp8, Casp9 (PMID 27606422)
- Dusp1, Hmox1, Nfe2l2 (PMID 23290930)
- Flg, Ivl, Loricrin (PMID 25240866)
- Itgb2, Itgb3, Pecam1 (PMID 21664406)
- Cyp4f18, Trp53 (PMID 23940708)
- Gclc, Gclm (PMID 30547568)
- Ddit3 (PMID 24053669)
- H2ax (PMID 22687461)
- Selp (PMID 34718823)
- Tnf (PMID 22414385)

Hydroquinone results in increased expression of mRNA:
- Gclc, Gstt1, Nfe2l2, Nos2, Nqo1, Ptgs2 (PMID 23290930)
- Cyp4f18, Prkdc (PMID 23940708)
- Cyp2e1 (PMID 23202692)
- Gclm (PMID 30547568)
- Hmox1 (PMID 17464197)
- Il12b (PMID 15894107)
- Mt1 (PMID 14998373)
- Selp (PMID 34718823)
- Tnfrsf1b (PMID 22414385)

Hydroquinone results in decreased expression of protein:
- Bcl2, Htr1a, Htr1b (PMID 27606422)
- Itgb1, Itgb2, Nos2 (PMID 17464197)
- Bach1, Keap1 (PMID 23290930)

Hydroquinone results in decreased activity of protein:
- Capn2 (PMID 9118890)
- Itgb1 (PMID 17464197)
- Pdpk1 (PMID 20054000)
- Top2a (PMID 15211611)

Hydroquinone results in decreased expression of mRNA:
- Bcl2 (PMID 24053669)
- Ccl2 (PMID 22465845)
- Nos2 (PMID 17464197)

Hydroquinone results in increased phosphorylation of protein:
- Mapk1, Mapk3, Src (PMID 23290930)

Hydroquinone affects the localization of protein:
- Ahr (PMID 15935814)
- Prkcg (PMID 23290930)

Hydroquinone results in decreased secretion of protein:
- Ccl2 (PMID 22465845)
- Il1b (PMID 8548860)

Hydroquinone results in decreased cleavage of protein:
- Il1a (PMID 8548860)
- Il1b (PMID 9118901)

Hydroquinone results in increased cleavage of protein:
- Casp3 (PMID 27606422)

Hydroquinone results in decreased degradation of protein:
- Nfkbib (PMID 15894107)

Hydroquinone metabolite results in decreased activity of protein:
- Pdpk1 (PMID 20054000)

Interactions in context:
- hydroquinone inhibits the reaction [AKT1 protein results in increased phosphorylation of IRF3 protein] (PMID 28883758)
- hydroquinone inhibits the reaction [lipopolysaccharide, Escherichia coli O111 B4 results in increased phosphorylation of AKT1 protein] (PMID 28883758)
- hydroquinone inhibits the reaction [Lipopolysaccharides results in increased phosphorylation of and results in increased activity of AKT1 protein] (PMID 17464197)
- hydroquinone inhibits the reaction [AKT2 protein results in increased phosphorylation of IRF3 protein] (PMID 28883758)
- hydroquinone inhibits the reaction [AKT3 protein results in increased phosphorylation of IRF3 protein] (PMID 28883758)
- [KMT2A mutant form results in decreased susceptibility to hydroquinone] which results in increased expression of APP mRNA (PMID 37245849)
- hydroquinone promotes the reaction [XBP1 protein affects the expression of BCL2 mRNA] (PMID 24053669)
- XBP1 protein affects the reaction [hydroquinone results in decreased expression of BCL2 mRNA] (PMID 24053669)
- [hydroquinone results in increased abundance of Reactive Oxygen Species] which results in decreased activity of CASP3 protein (PMID 15337166)
- hydroquinone inhibits the reaction [[IFNG protein co-treated with lipopolysaccharide, E. coli O26-B6] results in increased secretion of CCL2 protein] (PMID 22465845)
- hydroquinone inhibits the reaction [lipopolysaccharide, E. coli O26-B6 results in increased expression of CCL2 mRNA] (PMID 22465845)
- hydroquinone inhibits the reaction [lipopolysaccharide, E. coli O26-B6 results in increased expression of CCL2 protein] (PMID 22465845)
- hydroquinone inhibits the reaction [lipopolysaccharide, E. coli O26-B6 results in increased secretion of CCL2 protein] (PMID 22465845)
- hydroquinone inhibits the reaction [Lipopolysaccharides results in increased expression of CD69 protein] (PMID 20054000)
- hydroquinone inhibits the reaction [Lipopolysaccharides results in increased expression of CD80 protein] (PMID 19148301)
- hydroquinone inhibits the reaction [Lipopolysaccharides results in increased expression of CD86 protein] (PMID 19148301)
- hydroquinone promotes the reaction [[CSF2 protein co-treated with Lipopolysaccharides] results in increased abundance of Nitric Oxide] (PMID 7884313)
- Resveratrol inhibits the reaction [hydroquinone results in increased expression of CYP2E1 mRNA] (PMID 23202692)
- hydroquinone promotes the reaction [XBP1 protein affects the expression of DDIT3 mRNA] (PMID 24053669)
- XBP1 protein affects the reaction [hydroquinone results in increased expression of DDIT3 mRNA] (PMID 24053669)
- XBP1 protein affects the reaction [hydroquinone results in increased expression of DDIT3 protein] (PMID 24053669)
- [XBP1 protein affects the susceptibility to hydroquinone] which affects the expression of DDIT3 protein (PMID 24053669)
- [KMT2A mutant form results in decreased susceptibility to hydroquinone] which results in increased expression of FABP4 mRNA (PMID 37245849)
- FAU protein affects the reaction [hydroquinone results in increased expression of and results in increased activity of NQO1 protein] (PMID 22687461)
- FAU protein affects the reaction [hydroquinone results in increased expression of H2AX protein] (PMID 22687461)
- hydroquinone inhibits the reaction [Peroxynitrous Acid results in decreased activity of GSR protein] (PMID 15831208)
- 2-(4-morpholinyl)-8-phenyl-4H-1-benzopyran-4-one inhibits the reaction [hydroquinone results in increased expression of HMOX1 mRNA] (PMID 23290930)
- 2-(4-morpholinyl)-8-phenyl-4H-1-benzopyran-4-one inhibits the reaction [hydroquinone results in increased expression of HMOX1 protein] (PMID 23290930)
- Acetylcysteine inhibits the reaction [hydroquinone results in increased expression of HMOX1 protein] (PMID 23290930)
- AG 1879 inhibits the reaction [hydroquinone results in increased expression of HMOX1 protein] (PMID 23290930)
- bisindolylmaleimide I inhibits the reaction [hydroquinone results in increased expression of HMOX1 mRNA] (PMID 23290930)
- Cysteine inhibits the reaction [hydroquinone results in increased expression of HMOX1 protein] (PMID 23290930)
- Dithiothreitol inhibits the reaction [hydroquinone results in increased expression of HMOX1 protein] (PMID 23290930)
- NFE2L2 mRNA affects the reaction [hydroquinone results in increased expression of HMOX1 protein] (PMID 23290930)
- SB 203580 inhibits the reaction [hydroquinone results in increased expression of HMOX1 protein] (PMID 23290930)
- Staurosporine inhibits the reaction [hydroquinone results in increased expression of HMOX1 mRNA] (PMID 23290930)
- Staurosporine inhibits the reaction [hydroquinone results in increased expression of HMOX1 protein] (PMID 23290930)
- Wortmannin inhibits the reaction [hydroquinone results in increased expression of HMOX1 mRNA] (PMID 23290930)
- Wortmannin inhibits the reaction [hydroquinone results in increased expression of HMOX1 protein] (PMID 23290930)
- hydroquinone inhibits the reaction [Amino Acids, Peptides, and Proteins results in increased expression of IFNG protein] (PMID 3137358)
- IFNG protein promotes the reaction [[Lipopolysaccharides co-treated with hydroquinone] results in increased abundance of Nitric Oxide] (PMID 7884313)
- hydroquinone inhibits the reaction [Lipopolysaccharides results in increased phosphorylation of IKBKB protein] (PMID 20054000)
- hydroquinone inhibits the reaction [Lipopolysaccharides results in increased expression of IL10 mRNA] (PMID 17464197)
- hydroquinone inhibits the reaction [Lipopolysaccharides results in increased expression of IL12B mRNA] (PMID 15894107, 17464197)
- hydroquinone inhibits the reaction [Lipopolysaccharides results in increased cleavage of IL1A protein] (PMID 1868253)
- hydroquinone inhibits the reaction [Lipopolysaccharides results in increased expression of IL1B mRNA] (PMID 17464197, 19148301)
- hydroquinone inhibits the reaction [Lipopolysaccharides results in increased secretion of IL1B protein] (PMID 19148301)
- [KMT2A mutant form results in decreased susceptibility to hydroquinone] which results in increased expression of IL1B mRNA (PMID 37245849)
- hydroquinone inhibits the reaction [Lipopolysaccharides results in increased expression of IL23A mRNA] (PMID 17464197)
- hydroquinone promotes the reaction [keyhole-limpet hemocyanin results in increased expression of IL4 mRNA] (PMID 12153512)
- hydroquinone promotes the reaction [keyhole-limpet hemocyanin results in increased expression of IL4 protein] (PMID 12153512)
- hydroquinone inhibits the reaction [Lipopolysaccharides results in increased expression of IL6 mRNA] (PMID 17464197, 19148301, 20054000)
- hydroquinone inhibits the reaction [Lipopolysaccharides results in increased secretion of IL6 protein] (PMID 19148301)
- hydroquinone inhibits the reaction [lipopolysaccharide, Escherichia coli O111 B4 results in increased phosphorylation of IRF3 protein] (PMID 28883758)
- hydroquinone inhibits the reaction [TICAM1 protein results in increased phosphorylation of IRF3 protein] (PMID 28883758)
- [KMT2A mutant form results in decreased susceptibility to hydroquinone] which results in increased expression of KLF4 mRNA (PMID 37245849)
- KMT2A mutant form results in decreased susceptibility to hydroquinone (PMID 37245849)
- [KMT2A mutant form results in decreased susceptibility to hydroquinone] which results in increased expression of LPL mRNA (PMID 37245849)
- [KMT2A mutant form results in decreased susceptibility to hydroquinone] which results in increased expression of PPARG mRNA (PMID 37245849)
- hydroquinone results in decreased activity of [NFKB1 protein binds to RELA protein] (PMID 15894107)
- hydroquinone inhibits the reaction [Lipopolysaccharides results in increased phosphorylation of NFKBIA protein] (PMID 20054000)
- hydroquinone inhibits the reaction [Lipopolysaccharides results in increased expression of NOS2 mRNA] (PMID 15831208, 19148301)
- hydroquinone inhibits the reaction [Lipopolysaccharides results in increased expression of NOS2 protein] (PMID 15831208)
- hydroquinone results in increased expression of and results in increased activity of NQO1 protein (PMID 22687461)
- hydroquinone inhibits the reaction [Lipopolysaccharides affects the localization of RELA protein] (PMID 20054000)
- AG 1879 inhibits the reaction [hydroquinone results in increased phosphorylation of SRC protein] (PMID 23290930)
- hydroquinone inhibits the reaction [Lipopolysaccharides results in increased expression of TLR4 protein] (PMID 20054000)
- Chlorpromazine inhibits the reaction [hydroquinone results in increased expression of TNF protein] (PMID 22414385)
- Chlorpromazine inhibits the reaction [[hydroquinone results in increased expression of TNF protein] which results in increased susceptibility to Methacholine Chloride] (PMID 22414385)
- Cromolyn Sodium inhibits the reaction [[hydroquinone results in increased expression of TNF protein] which results in increased susceptibility to Methacholine Chloride] (PMID 22414385)
- hydroquinone inhibits the reaction [Lipopolysaccharides results in increased expression of TNF mRNA] (PMID 19148301, 20054000)
- hydroquinone inhibits the reaction [Lipopolysaccharides results in increased expression of TNF protein] (PMID 17464197)
- hydroquinone inhibits the reaction [Lipopolysaccharides results in increased secretion of TNF protein] (PMID 19148301)
- hydroquinone metabolite inhibits the reaction [[Lipopolysaccharides co-treated with Galactosamine] results in increased expression of TNF protein] (PMID 20054000)
- [hydroquinone results in increased expression of TNF protein] which results in increased susceptibility to Methacholine Chloride (PMID 22414385)
- XBP1 protein affects the susceptibility to hydroquinone (PMID 24053669)

Effects on cell and tissue processes:
- FAU protein affects the reaction [hydroquinone results in increased apoptotic process], in Thymus Gland, Cell Line (PMID 22687461)
- hydroquinone results in increased apoptotic process, in Retinal Pigment Epithelium, Cells, Cultured (PMID 24053669)
- hydroquinone results in increased apoptotic process, in Hippocampus (PMID 27606422)
- hydroquinone results in increased apoptotic process, in Yolk Sac, Hematopoietic Stem Cells, Cells, Cultured (PMID 23940708)
- hydroquinone results in increased apoptotic process, in Bone Marrow, Hematopoietic Stem Cells, Cells, Cultured (PMID 23940708)
- hydroquinone results in increased apoptotic process, in Hepatocytes, Cells, Cultured (PMID 23202692)
- hydroquinone results in increased apoptotic process, in Thymus Gland, Cell Line (PMID 22687461)
- NQO1 protein affects the reaction [FAU protein affects the reaction [hydroquinone results in increased apoptotic process]], in Thymus Gland, Cell Line (PMID 22687461)
- Resveratrol inhibits the reaction [hydroquinone results in increased apoptotic process], in Hepatocytes, Cells, Cultured (PMID 23202692)
- XBP1 protein affects the reaction [hydroquinone results in increased apoptotic process], in Retinal Pigment Epithelium, Cells, Cultured (PMID 24053669)
- 2-(1,3-dimethyl-2,6-dioxo-1,2,3,6-tetrahydro-7H-purin-7-yl)-N-(4-isopropylphenyl)acetamide inhibits the reaction [[hydroquinone affects calcium channel activity] which results in increased import of Calcium], in Ganglia, Spinal, Neurons, Cells, Cultured (PMID 28790335)
- Calcium deficiency inhibits the reaction [hydroquinone affects calcium channel activity], in Ganglia, Spinal, Neurons, Cells, Cultured (PMID 28790335)
- Calcium deficiency inhibits the reaction [[hydroquinone affects calcium channel activity] which results in increased import of Calcium], in Ganglia, Spinal, Neurons, Cells, Cultured (PMID 28790335)
- hydroquinone affects calcium channel activity, in Ganglia, Spinal, Neurons, Cells, Cultured (PMID 28790335)
- [hydroquinone affects calcium channel activity] which results in increased import of Calcium, in Ganglia, Spinal, Neurons, Cells, Cultured (PMID 28790335)
- Ruthenium Red inhibits the reaction [[hydroquinone affects calcium channel activity] which results in increased import of Calcium], in Ganglia, Spinal, Neurons, Cells, Cultured (PMID 28790335)
- TRPA1 protein affects the reaction [[hydroquinone affects calcium channel activity] which results in increased import of Calcium], in Ganglia, Spinal, Neurons, Cells, Cultured (PMID 28790335)
- 2-chloro-5-nitrobenzanilide inhibits the reaction [[KMT2A mutant form results in decreased susceptibility to hydroquinone] which results in increased cell population proliferation], in Bone Marrow Cells (PMID 37245849)
- hydroquinone results in decreased cell population proliferation, in Yolk Sac, Hematopoietic Stem Cells, Cells, Cultured (PMID 23940708)
- hydroquinone results in decreased cell population proliferation, in Bone Marrow, Hematopoietic Stem Cells, Cells, Cultured (PMID 23940708)
- hydroquinone results in decreased cell population proliferation, in Bone Marrow Cells (PMID 37245849)
- KMT2A mutant form inhibits the reaction [hydroquinone results in decreased cell population proliferation], in Bone Marrow Cells (PMID 37245849)
- [KMT2A mutant form results in decreased susceptibility to hydroquinone] which results in increased cell population proliferation, in Bone Marrow Cells (PMID 37245849)
- hydroquinone results in decreased cellular metabolic process, in Hepatocytes, Cells, Cultured (PMID 23202692)
- hydroquinone results in decreased cellular metabolic process, in Yolk Sac, Hematopoietic Stem Cells, Cells, Cultured (PMID 23940708)
- hydroquinone results in decreased cellular metabolic process, in Bone Marrow, Hematopoietic Stem Cells, Cells, Cultured (PMID 23940708)
- Resveratrol inhibits the reaction [hydroquinone results in decreased cellular metabolic process], in Hepatocytes, Cells, Cultured (PMID 23202692)
- FAU protein affects the reaction [hydroquinone results in increased cellular response to DNA damage stimulus], in Thymus Gland, Cell Line (PMID 22687461)
- FAU protein affects the reaction [[hydroquinone results in increased cellular response to DNA damage stimulus] which results in increased expression of H2AX protein], in Thymus Gland, Cell Line (PMID 22687461)
- hydroquinone results in increased cellular response to DNA damage stimulus, in Thymus Gland, Cell Line (PMID 22687461)
- [hydroquinone results in increased cellular response to DNA damage stimulus] which results in increased expression of H2AX protein, in Thymus Gland, Cell Line (PMID 22687461)
- hydroquinone results in decreased exploration behavior (PMID 27606422)
- [[KMT2A mutant form results in decreased susceptibility to hydroquinone] which affects mitotic cell cycle] which results in decreased G0 to G1 transition, in Bone Marrow Cells (PMID 37245849)
- [[KMT2A mutant form results in decreased susceptibility to hydroquinone] which affects mitotic cell cycle] which results in increased G2/M transition of mitotic cell cycle, in Bone Marrow Cells (PMID 37245849)
- hydroquinone results in increased glutathione metabolic process, in Hepatocytes, Cell Line, Tumor (PMID 30547568)
- [hydroquinone results in increased glutathione metabolic process] which affects the abundance of Glutathione, in Hepatocytes, Cell Line, Tumor (PMID 30547568)
- hydroquinone inhibits the reaction [Dietary Fats results in increased lipid droplet formation], in Liver (PMID 24484068)
- hydroquinone results in decreased locomotion involved in locomotory behavior (PMID 27606422)
- hydroquinone inhibits the reaction [lipopolysaccharide, E. coli O26-B6 results in increased macrophage migration], in Lung, Macrophages (PMID 22465845)
- Chlorpromazine inhibits the reaction [hydroquinone results in increased mast cell degranulation], in Trachea (PMID 22414385)
- hydroquinone results in increased mast cell degranulation, in Trachea (PMID 22414385)
- [KMT2A mutant form results in decreased susceptibility to hydroquinone] which affects mitotic cell cycle, in Bone Marrow Cells (PMID 37245849)
- [[KMT2A mutant form results in decreased susceptibility to hydroquinone] which affects mitotic cell cycle] which results in increased mitotic S phase, in Bone Marrow Cells (PMID 37245849)
- hydroquinone results in increased negative regulation of cell population proliferation, in Hepatocytes, Cell Line, Tumor (PMID 30547568)
- hydroquinone results in increased positive regulation of cell death, in Melanocytes, Cell Line, Tumor (PMID 26867644)
- hydroquinone results in increased positive regulation of heterotypic cell-cell adhesion, in Neutrophils, Endothelial Cells (PMID 34718823)
- SELP protein promotes the reaction [hydroquinone results in increased positive regulation of heterotypic cell-cell adhesion], in Neutrophils, Endothelial Cells (PMID 34718823)
- 2-(1,3-dimethyl-2,6-dioxo-1,2,3,6-tetrahydro-7H-purin-7-yl)-N-(4-isopropylphenyl)acetamide inhibits the reaction [hydroquinone results in increased sensory perception of pain], in Foot (PMID 28790335)
- hydroquinone results in increased sensory perception of pain, in Foot (PMID 28790335)
- hydroquinone affects serotonin metabolic process, in Hippocampus (PMID 27606422)
- FAU protein affects the reaction [[hydroquinone affects superoxide anion generation] which results in increased abundance of Superoxides], in Thymus Gland, Cell Line (PMID 22687461)
- hydroquinone affects superoxide anion generation, in Thymus Gland, Cell Line (PMID 22687461)
- [hydroquinone affects superoxide anion generation] which results in increased abundance of Superoxides, in Thymus Gland, Cell Line (PMID 22687461)
- Chlorpromazine inhibits the reaction [hydroquinone promotes the reaction [Methacholine Chloride results in increased vasoconstriction]], in Trachea (PMID 22414385)
- Cromolyn Sodium inhibits the reaction [hydroquinone promotes the reaction [Methacholine Chloride results in increased vasoconstriction]], in Trachea (PMID 22414385)
- hydroquinone promotes the reaction [Methacholine Chloride results in increased vasoconstriction], in Trachea (PMID 22414385)
